MNXR163417: ent-sandaracopimaradien-3beta-ol,[reduced NADPH---hemoprotein reductase]:oxygen oxidoreductase (oryzalexin E forming)

Reaction: oryzalexin E (MNXM128897) + [Oxidized NADPH---hemoprotein reductase] (MNXM729103) + H2O (WATER) = ent-sandaracopimaradien-3beta-ol (MNXM145668) + [Reduced NADPH---hemoprotein reductase] (MNXM728239) + O2 (MNXM735438)
Not balanced or not checked.
Compounds:
- oryzalexin E (MNXM128897; chebi:78259), C20H32O2, charge 0, SMILES C=C[C@@]1(C)C=C2CC[C@@H]3C(C)(C)[C@H](O)CC[C@@]3(C)[C@]2(O)CC1
- [Oxidized NADPH---hemoprotein reductase] (MNXM729103; keggC:C03161)
- H2O (WATER; mnx:WATER), H2O, charge 0, SMILES [H]O[H]
- ent-sandaracopimaradien-3beta-ol (MNXM145668; chebi:78255), C20H32O, charge 0, SMILES C=C[C@@]1(C)C=C2CC[C@@H]3C(C)(C)[C@H](O)CC[C@@]3(C)[C@@H]2CC1
- [Reduced NADPH---hemoprotein reductase] (MNXM728239; keggC:C03024)
- O2 (MNXM735438; chebi:15379), O2, charge 0, SMILES O=O
EC numbers: 1.14.14.122 (oryzalexin E synthase)

The same reaction in each source database:
- KEGG R11657 (ent-sandaracopimaradien-3beta-ol,[reduced NADPH---hemoprotein reductase]:oxygen oxidoreductase (oryzalexin E forming)): ent-Sandaracopimaradien-3beta-ol + [Reduced NADPH---hemoprotein reductase] + Oxygen <=> Oryzalexin E + [Oxidized NADPH---hemoprotein reductase] + H2O
